vancomycin resistance I in an organism that the file does not name
Subsystem of OptFlux repository model iCyp752, a genome-scale metabolic model of an organism that the file does not name. It holds 1 reaction and 1 gene.
The model file names no subsystems; reactions are grouped by the subsystem or pathway that their identifiers have in BiGG, VMH, KEGG or MetaCyc, so a group may be only a fragment of its pathway.

reaction | equation | compartment | EC | gene rule | PMID
D-Ala-D-Ala dipeptidase | H2O + Ala-Ala => 2 D-Alanine | cytosol | 3.4.13.22, 3.4.17.14 | PCC8801_1391 | -